Reaction: H2O + Protein tyrosine diphosphate <-> 2 Phosphate + Protein tyrosine (SABIO-RK)

Homo sapiens: protein-tyrosine-phosphatase (EC 3.1.3.48), EYA2 (O00167). Source: Dephosphorylation of the C-terminal tyrosyl residue of the DNA damage-related histone H2A.X is mediated by the protein phosphatase eyes absent (PMID 19351884).
  Protein tyrosine diphosphate + H2O => Protein tyrosine + Phosphate; rate law Michaelis-Menten; recombinant; concentration(unknown compound) 1e-08 M, Km(Protein tyrosine diphosphate) 3.8e-06 M, concentration(Protein tyrosine diphosphate) 0 to 0.0002 M, kcat 2.9 s^-1
Homo sapiens: protein-tyrosine-phosphatase (EC 3.1.3.48), EYA3 (Q99504). Source: Dephosphorylation of the C-terminal tyrosyl residue of the DNA damage-related histone H2A.X is mediated by the protein phosphatase eyes absent (PMID 19351884).
  H2O + Protein tyrosine diphosphate => Protein tyrosine + Phosphate; rate law Michaelis-Menten; recombinant; kcat 3.2 s^-1, concentration(unknown compound) 1e-08 M, concentration(Protein tyrosine diphosphate) 0 to 0.0002 M, Km(Protein tyrosine diphosphate) 3.5e-06 M